SynGO synapse annotation of RPL12
Organism: Homo sapiens
Type: Gene Ontology causal activity model
Rationale: Human PSD was isolated from neocortical biopsies of nine adults and subjected to mass-spectrometry analysis. Supplementary Table 12 lists 748 proteins that were detected in all three replicates ("consensus hPSD").. Experimental description: "Biopsies of adults"

Annotated activities:
1. activity of RPL12 [PMID 21170055]
   occurs in: postsynaptic density (part of neocortex) [PMID 21170055]

Gene products: RPL12